Budd-Chiari syndrome
KEGG disease H01433
Category: Digestive system disease

Budd-Chiari syndrome (BDCHS) is a heterogeneous group of disorders characterized by hepatic venous outflow obstruction at the hepatic veins or inferior vena cava. Clinically, the disease is characterized by hepatomegaly, manifestations of portal hypertension, and sometimes rapidly deteriorating liver function. Factors that confer a predisposition to the development of the Budd-Chiari syndrome, including hypercoagulable states, both hereditary and acquired, and a variety of other causes, can be identified in about 75 percent of patients. The factor V Leiden mutation and V617F mutation in the JAK2 gene have been noted in patients with the Budd-Chiari syndrome.

## Genes
F5 (coagulation factor V)
JAK2 (Janus kinase 2)

## Pathways
Signaling pathways regulating pluripotency of stem cells (hsa04550)
Th17 cell differentiation (hsa04659)
Th1 and Th2 cell differentiation (hsa04658)
JAK-STAT signaling pathway (hsa04630)
Complement and coagulation cascades (hsa04610)

## Networks
Coagulation cascade (nt06514)

## Classification
Human diseases in ICD-11 classification > 13 Diseases of the digestive system > Diseases of liver > DB98  Vascular disorders of the liver
Pathway-based classification of diseases > Immune system > nt06514  Coagulation cascade

## Cross-references
ICD-11: DB98.5
MeSH: D006502
OMIM: 600880

## References
Menon KV et al. The Budd-Chiari syndrome. N Engl J Med 350:578-85 (2004) doi:10.1056/NEJMra020282
Patel RK et al. Prevalence of the activating JAK2 tyrosine kinase mutation V617F in the Budd-Chiari syndrome. Gastroenterology 130:2031-8 (2006) doi:10.1053/j.gastro.2006.04.008
Janssen HL et al. Factor V Leiden mutation, prothrombin gene mutation, and deficiencies in coagulation inhibitors associated with Budd-Chiari syndrome and portal vein thrombosis: results of a case-control study. Blood 96:2364-8 (2000)
Mancuso A. Budd-Chiari syndrome management: Lights and shadows. World J Hepatol 3:262-4 (2011) doi:10.4254/wjh.v3.i10.262
